Organism: Homo sapiens
Source: Ramilowski location, location

Members (8):
- ATG12, ATG14, ATG16L1, ATG2A, ATG2B, RB1CC1, WIPI1, WIPI2

Category: preautophagosomal structure membrane